Regulon: NhaR regulon
Species: Edwardsiella tarda EIB202
Database: RegPrecise 3
Biological process: Osmotic stress response
Effector: Potassium ion
Regulator family: LysR
Regulator locus tag: ETAE_0579
Regulog: NhaR - Enterobacteriales
Regulator type: Transcription factor
Regulation mode: activator
Size: 1 genes in 1 operons
Method: comparative genomics reconstruction; positions are relative to the first gene's start codon

Regulated operons:
- nhaA. Site: TCTATTTTTCCGA at -115 (score 3.5). Genes: nhaA (ETAE_0578): Na+/H+ antiporter.
